dodecanoyl-[acyl-carrier-protein] hydrolase
EC 3.1.2.21
Class: Hydrolases > Acting on ester bonds > Thioester hydrolases
Systematic name: dodecanoyl-[acyl-carrier protein] hydrolase
Also called: lauryl-acyl-carrier-protein hydrolase; dodecanoyl-acyl-carrier-protein hydrolase; dodecyl-acyl-carrier protein hydrolase; dodecanoyl-[acyl-carrier protein] hydrolase; dodecanoyl-[acyl-carrier-protein] hydrolase

Reaction:
  a dodecanoyl-[acyl-carrier protein] + H2O = an [acyl-carrier protein] + dodecanoate

Reactions in KEGG:
  Dodecanoyl-[acyl-carrier protein] + H2O <=> Acyl-carrier protein + Dodecanoic acid (R04014)
  Long-chain acyl-[acyl-carrier protein] + H2O <=> Acyl-carrier protein + Long-chain fatty acid (R12329)
  Octanoyl-[acp] + H2O <=> Acyl-carrier protein + Octanoic acid (R08157)
  Decanoyl-[acp] + H2O <=> Acyl-carrier protein + Decanoic acid (R08158)

Substrates:
  dodecanoyl-[acyl-carrier protein]; H2O

Products:
  [acyl-carrier protein]; dodecanoate

Pathways:
  Fatty acid biosynthesis (map00061)
  Metabolic pathways (map01100)

Comment:
  Acts on the acyl-carrier-protein thioester of C12 and, with a much lower activity, C14 fatty acids. The derivative of oleic acid is hydrolysed very slowly (cf. EC 3.1.2.14, oleoyl-[acyl-carrier-protein] hydrolase).

Orthologs:
  fatty acyl-ACP thioesterase B (FATB, K10781): Arabidopsis FATB
  medium-chain acyl-[acyl-carrier-protein] hydrolase (MCH, K01071): human OLAH

History:
  EC 3.1.2.21 created 1999

References:
  Pollard MR et al. A specific acyl-ACP thioesterase implicated in medium-chain fatty acid production in immature cotyledons of Umbellularia californica. Arch Biochem Biophys 284:306-12 (1991) PMID:1989513
  Davies HM et al. Developmental induction, purification, and further characterization of 12:0-ACP thioesterase from immature cotyledons of Umbellularia californica. Arch Biochem Biophys 290:37-45 (1991) PMID:1898097
